Pathway figure: Visualize the KEGG enrichment results and mark the positions of hub genes
Paper: Network Pharmacology Study on the Mechanisms of Panax Notoginseng in the Treatment of Diabetic Retinopathy and Cataract. Ting Zhang, et al. Appl Bionics Biomech. 2025;2025(NA). PMC12086034, F4
Candidate Homo sapiens genes, from OCR of the figure and alias matching: AGER, MTOR, GC, CHAD, PTK2, VEGFA, PTEN, CA1, GAL, RXRA, HRAS, MAFK, CASP9, BAD, APP

Caption: Visualize the KEGG enrichment results and mark the positions of hub genes. (a) Visualization of Age-rage signaling pathway in diabetic complications and PI3K-AKT signaling pathway (hub genes highlighted) and (b) VEGF signaling pathway and JAK-STAT signaling pathway (hub genes highlighted)
